Ligand: [125I]α-bungarotoxin
Type: peptide

Targets:
- nicotinic acetylcholine receptor α1 subunit [CHRNA1] (antagonist, selective; human)
- nicotinic acetylcholine receptor α7 subunit [CHRNA7] (antagonist, selective; pKd 8.3-9.1; human; (α7)5)
- nicotinic acetylcholine receptor α8 subunit (avian) (pKd 8.3; human; native α8*)
- nicotinic acetylcholine receptor α9 subunit [CHRNA9] (antagonist; human)